Regulated operon: yxkO
Organism: Bacillus subtilis 168
Source: DBTBS 4.1

Genes
Genes Synonyms Direction Genome position Function COG ID
yxkO
- 3972448..3973278 COG0063G

Operon evidence: Northern blotting (1.0 kb transcript); downstream gene is on the opposite strand
Reference: Yoshida K, et al. (2000)

Promoters

Binding factor Regulation Location Absolute position Binding seq.(cis-element) Experimental evidence
SigB Promoter ND 3973298..3973339 TTTTGTTTGAAAAAGAAAAGGGACAGGAAAAATAGGAAAAGA Petersohn A, et al. (1999): HB

Terminator

Terminator sequence Absolute position Position from stop codon Free energy [kcal/mol] Downstream of
AAAAAGCTGTCTTCAGAGAGAAGACAGCTTTTCTTGATACCCC
     >>>>>>>>>     <<<<<<<<<
3972418..3972440
8..30
-16.6
yxkO
